CLCN3
Organism: Homo sapiens
Identifier: P51790
Protein name: H(+)/Cl(-) exchange transporter 3

Regulation collected from pathway and interaction resources:
1. GOPC (Golgi-associated PDZ and coiled-coil motif-containing protein) acts on CLCN3 [DOMINO, HPRD, PDZBase, SPIKE; PMID 12471024, 9843494, 17145710]
2. CAMK2A (Calcium/calmodulin-dependent protein kinase type II subunit alpha) activates CLCN3 [PhosphoPoint, PhosphoSite, SIGNOR, iPTMnet, phosphoELM; PMID 14754994, 23165767]
3. NHERF2 (Na(+)/H(+) exchange regulatory cofactor NHE-RF2) acts on CLCN3 [PDZBase; PMID 11967229]
4. PDZK1 (Na(+)/H(+) exchange regulatory cofactor NHE-RF3) acts on CLCN3 [DOMINO, HPRD, PDZBase, SPIKE; PMID 12471024]
5. AR (Androgen receptor) regulates transcription of CLCN3 [HTRIdb; PMID 20610535]
6. FOXP3 (Forkhead box protein P3) regulates transcription of CLCN3 [HTRIdb; PMID 20554955]
7. STAT3 (Signal transducer and activator of transcription 3) induces transcription of CLCN3 [TFactS; PMID 16293640]
8. hsa-miR-1-3p targets the mRNA of CLCN3 [miRecords; PMID 15685193]
9. hsa-miR-15a-5p targets the mRNA of CLCN3 [miRTarBase; PMID 21880628]
10. Phosphorylation at Ser51 by CAMK2A [KEA, phosphoELM; PMID 14754994]
11. Phosphorylation at Ser109 by CAMK2A [KEA, PhosphoSite, SIGNOR, phosphoELM; PMID 14754994]
12. Binding partners, no direction known: NHERF1 [DOMINO, ELM, HPRD, LMPID, SPIKE; PMID 12471024, 11967229, 17145710]

Intercellular roles and location: extracellular, intracellular, peripheral, plasma membrane, receptor, transmembrane